Tetrahydrofolate interconversion in Protochlamydia amoebophila (strain UWE25)

Class: One-carbon metabolism

Member: Bifunctional protein FolD, gene folD (pc1701), UniProt Q6MAH4, EC 1.5.1.5, 3.5.4.9
  (6R)-5,10-methylene-5,6,7,8-tetrahydrofolate + NADP(+) = (6R)-5,10-methenyltetrahydrofolate + NADPH [RHEA:22812]
  (6R)-5,10-methenyltetrahydrofolate + H2O = (6R)-10-formyltetrahydrofolate + H(+) [RHEA:23700]
  Function: Catalyzes the oxidation of 5,10-methylenetetrahydrofolate to 5,10-methenyltetrahydrofolate and then the hydrolysis of 5,10-methenyltetrahydrofolate to 10-formyltetrahydrofolate.
  Evidence for the pathway: by sequence model
